Reaction: 2 Aminoethyl phosphonate (MNXM1091686) [side 1] + H(+) (MNXM1) [side 1] + ADP (MNXM40333) [side 1] + phosphate (MNXM9) [side 1] = 2 Aminoethyl phosphonate (MNXM1091686) [side 2] + ATP (MNXM3) [side 1] + H2O (WATER) [side 1]
Mass and charge balanced. Transport between compartments.

The same reaction in each source database:
- BiGG: ADP C10H12N5O10P2 [cytosol] + H+ [cytosol] + Phosphate [cytosol] + 2 Aminoethyl phosphonate [cytosol] = ATP C10H12N5O13P3 [cytosol] + H2O H2O [cytosol] + 2 Aminoethyl phosphonate [extracellular]

Names: 2 Aminoethyl phosphonate AEP transport via ABC system

Source identifiers: BiGG AEPabc
MetaNetX MNXR154429
